# KRTAP type 28
Organism: Homo sapiens
Source: UniProt family, family

Members (10):
SCYGR1, SCYGR10, SCYGR2, SCYGR3, SCYGR4, SCYGR5, SCYGR6, SCYGR7, SCYGR8, SCYGR9